D-Urobilinogen
KEGG compound C05791

## Properties
* Formula: C33H42N4O6
* Exact mass: 590.3104
* Mol weight: 590.71

## Reactions
* 2 D-Urobilinogen + Oxygen <=> 2 D-Urobilin + 2 H2O (R00070)
* Bilirubin beta-diglucuronide + 2 H2O + 3 Reduced acceptor <=> D-Urobilinogen + 2 D-Glucuronate + 3 Acceptor (R04979, EC 3.2.1.31, 1.-.-.-)
* D-Urobilinogen + 2 H+ <=> I-Urobilinogen (R06256)

## Pathways
* Porphyrin metabolism (map00860)
* Metabolic pathways (map01100)
* Biosynthesis of secondary metabolites (map01110)

## Cross-references
* PubChem: 8086
* ChEBI: 4260
* J-GLOBAL: J2.759.294E
